Flutazolam (JAN/INN)
KEGG drug D01286
Also called: Coreminal (TN)

Properties:
* Formula: C19H18ClFN2O3
* Exact mass: 376.0990
* Mol weight: 376.81

Efficacy:
* Antianxiety, Sedative-hypnotic

Pathways of the targets:
* Neuroactive ligand-receptor interaction (hsa04080)
* GABAergic synapse (hsa04727)

Class:
* Neuropsychiatric agent
* DG01835  Benzodiazepine sedative-hypnotics
* DG01567  GABA-A receptor agonist
* DG01914  Anxiolytics, benzodiazepine derivatives

Classification:
* Therapeutic category of drugs in Japan > 1  Agents affecting nervous system and sensory organs > 11  Agents affecting central nervous system > 112  Hypnotics and sedatives, anxiolytics > 1124  Benzodiazepins
* Drug groups > Neuropsychiatric agent > DG01835  Benzodiazepine sedative-hypnotics
* Drug groups > Neuropsychiatric agent > DG01567  GABA-A receptor agonist
* Drug groups > Neuropsychiatric agent > DG01914  Anxiolytics, benzodiazepine derivatives
* Target-based classification of drugs > Ion channels > Ligand-gated ion channels > GABA (ionotropic) > GABR

Comment:
* Benzodiazepine derivative
* Therapeutic category: 1124

Cross-references:
* CAS: 27060-91-9
* PubChem: 7848349
* ChEBI: 31628
* LigandBox: D01286
* J-GLOBAL: J3.166F
